Altered signaling for endothelin-1 (ET-1) and nitric oxide (NO) in endothelial cells (ECs) and vascular smooth muscle cells (VSMCs) in pulmonary hypertension
Endothelial and Smooth Muscle Cell Interactions in the Pathobiology of Pulmonary Hypertension. Yuansheng Gao, et al. Am J Respir Cell Mol Biol. 2016 Apr;54(4):451-460. PMC4821060, F1

Altered signaling for endothelin-1 (ET-1) and nitric oxide (NO) in endothelial cells (ECs) and vascular smooth muscle cells (VSMCs) in pulmonary hypertension. ET-1 is synthesized as preproendothelin (pp-ET-1), which is cleaved to big–ET-1 by the enzyme furin convertase and then to ET-1 (). ET-1 is released to extracellular space in response to various stimuli (). ET-1 exerts its actions on VSMCs via endothelin A receptor (ETA) or endothelin B receptor (ETB), predominately the former. It may cause sustained vasoconstriction by increasing intracellular Ca2+ concentration resulting from inositol 1,4,5-trisphosphate–induced Ca2+ release from the sarcoplasmic reticulum and by sensitizing the myofilaments to Ca2+ through the Rho kinase (ROCK) pathway. It also promotes vascular remodeling through the activation of the mitogen-activated protein kinase (MAPK) pathway. ET-1 also causes the release of NO from ECs after binding to the ETB receptor (). The formation and release of ET-1 is inhibited by NO (–). Such action is diminished in pulmonary hypertension, in part because of reduced production of NO by uncoupled endothelial nitric oxide synthase (eNOS) (). The uncoupled eNOS generates superoxide anions, which reduce the bioavailability of NO (). NO can counteract the vasoconstriction and vascular remodeling caused by ET-1 action through the stimulation of soluble guanylyl cyclase (sGC) and the elevation of cyclic guanosine monophosphate (cGMP). Such effects are impaired in pulmonary hypertension (, ). The thick and thin arrows denote enhanced and suppressed activity, respectively. The red and green arrows denote stimulatory and inhibitory effect, respectively. l-Arg, l-arginine; O•−, superoxide anion.
